Molecular Mechanisms of Epigenetic Regulation, Inflammation, and Cell Death in ADPKD
Molecular Mechanisms of Epigenetic Regulation, Inflammation, and Cell Death in ADPKD. Ewud Agborbesong, et al. Front Mol Biosci. 2022;9:922428. PMC9277309, F5

Cell death pathway and the drug targets in ADPKD. In ADPKD, mutation of PKD1/PKD2 causes dysregulation of cell death, including apoptosis, autophagy and ferroptosis. Apoptosis is regulated through extrinsic pathway and intrinsic pathway. Treatment with SMAC mimetic activates apoptosis through an extrinsic dependent pathway to delay cyst growth, while treatment with pan-caspases inhibitor IDN-8050 inhibits apoptosis through an intrinsic pathway which also reduces cyst size. Treatment with SIRT-1 inhibitors, including nicotinamide and EX-527, and Smyd2 inhibitor, AZ505, as well as MIF inhibitor, ISO-1, induced apoptosis in a p53 dependent manner and delay cyst growth. Autophagy is regulated through PKD associated AMPK and mTOR pathways. Treatment with inhibitors of mTOR pathway, including NVP-BEZ236, PLD and rapamycin as well as c-Met and LAT-1 inhibitors, delays cyst growth, and treatment with AMPK inducers, metformin and HDACi, also slows cyst growth. Ferroptosis is an iron dependent cell death characterized with the increase of lipid peroxidation. Treatment with CPX-O, a chelator of iron, inhibited cystogenesis. Treatment with ferroptosis inhibitor, Ferrostatin-1, delays cyst growth and cystic cell proliferation. TMEM16A can induce lipid peroxidation, and treatment with TMEM16A inhibitor, niclosamide and benzbromarone, significantly reduced renal cyst size in ADPKD animals (Three black stars indicate drugs in clinical trials).

Candidate Homo sapiens genes, from OCR of the figure and alias matching: SMYD2, PKD1, PKD2, MTOR, IS1, MIF, SIRT1
